A biochemical reaction

## Equation
2 S-Adenosyl-L-methionine + Protein-L-arginine <=> 2 S-Adenosyl-L-homocysteine + Protein N(omega),N(omega)'-dimethyl-L-arginine

## Compounds
S-Adenosyl-L-methionine (C00019, C15H22N6O5S)
S-Adenosyl-L-homocysteine (C00021, C14H20N6O5S)
Protein-L-arginine (C00613, C7H13N5O2R2)
Protein N(omega),N(omega)'-dimethyl-L-arginine (C21189, C9H17N5O2R2)

## Substrate-product pairs
S-Adenosyl-L-methionine / S-Adenosyl-L-homocysteine (RC00003)
Protein-L-arginine / Protein N(omega),N(omega)'-dimethyl-L-arginine (RC03391)

Name of this reaction: S-adenosyl-L-methionine:[protein]-L-arginine N-methyltransferase ([protein]-N(omega),N(omega)'-dimethyl-L-arginine-forming)
KEGG reaction R11220

## Enzymes
type II protein arginine methyltransferase (EC 2.1.1.320)

## Orthologs
type II protein arginine methyltransferase (PRMT5, HSL7, K02516): human PRMT5; budding yeast HSL7; Arabidopsis SKB1
type II protein arginine methyltransferase (PRMT9, K19737): human PRMT9

## Comment
two-step reaction (see R11216+R11218)

## Cross-references
RHEA: 48111
